A drug

Properties:
* Formula: C28H26N6O10S2
* Exact mass: 670.1152
* Mol weight: 670.67

Efficacy:
* Antibacterial, Cell wall biosynthesis inhibitor

Targets:
* penicillin binding protein

Pathways of the targets:
* Peptidoglycan biosynthesis (ko00550)

Class:
* Antibacterial
* DG01710  beta-Lactam antibiotic
* DG01714  Cephalosporin skeleton group
* DG01488  Cephem

Name of this drug: Cefpimizole (USAN/INN)
KEGG drug D03427

Classification:
* Drug groups > Antibacterial > DG01710  beta-Lactam antibiotic > DG01714  Cephalosporin skeleton group > DG01488  Cephem > DG01207  Cefpimizole
* Antimicrobials > Antibacterials > Cell wall biosynthesis inhibitor, beta-lactam > Other cephalosporin

Comment:
* Semisynthetic cephalosporin: broad spectrum cephalosporin
* Chemical structure group: DG01207

Cross-references:
* CAS: 84880-03-5
* PubChem: 17397567
* LigandBox: D03427
* J-GLOBAL: J355.525I
